Possible Mus musculus genes, matched automatically to the figure's text: Nrf1, 20S, ur

Caption: Summary of the cellular responses during proteasome inhibition. Several proteasome inhibitors have been described targeting 19S RP, 20S proteasome and immunoproteasome. In response to proteasome inhibition, several responses are activated specifically related with the 20S proteasome, including the Autophagic-Lysosomal Pathway (ALP), proteaphagy, the transcriptional upregulation of the autophagy Ub receptor p62/SQSTM1, and proteasome genes, by Nrf1 and Nrf1/Nrf2 transcription factors, respectively. The activation of the autophagy Ub receptor p62/SQSTM1 is dependent on specific post-translational modifications based on ubiquitylation. However, it is still unknown which responses could be activated under the inhibition of 19S RP or immunoproteasome.
Paper: Cellular Responses to Proteasome Inhibition: Molecular Mechanisms and Beyond. Nicolas Albornoz, et al. Int J Mol Sci. 2019 Jul;20(14):3379. PMC6678303, Figure 2
Pathway figure: Summary of the cellular responses during proteasome inhibition
